7-cyano-7-deazaguanine tRNA-ribosyltransferase
KEGG ortholog K18779
Symbol: tgtA
EC: 2.4.2.48

Functional classification
- KEGG Orthology (KO) > Brite Hierarchies > Protein families: genetic information processing > Transfer RNA biogenesis
- Enzymes > 2. Transferases > 2.4  Glycosyltransferases > 2.4.2  Pentosyltransferases > 2.4.2.48  tRNA-guanine15 transglycosylase
- Transfer RNA biogenesis > Prokaryotic type > tRNA modification factors > Other tRNA modification factors

Cross-references
- COG: COG0343 COG1370

References
- Bai Y et al. Hypermodification of tRNA in Thermophilic archaea. Cloning, overexpression, and characterization of tRNA-guanine transglycosylase from Methanococcus jannaschii. J Biol Chem 275:28731-8 (2000) PMID:10862614
